Reaction: diphosphate (MNXM11) + 2-methyl-6-phytyl-1,4-benzene-1,4-diol (MNXM1369058) + CO2 (MNXM13) = H(+) (MNXM1) + homogentisate (MNXM345) + phytyl diphosphate (MNXM741281)
Mass and charge balanced.
Compounds:
- diphosphate (MNXM11; chebi:33019), HO7P2, charge -3, SMILES [H]OP(=O)([O-])OP(=O)([O-])[O-]
- 2-methyl-6-phytyl-1,4-benzene-1,4-diol (MNXM1369058; chebi:75920), C27H46O2, charge 0, SMILES CC1=C(O)C(C/C=C(\C)CCC[C@H](C)CCC[C@H](C)CCCC(C)C)=CC(O)=C1
- CO2 (MNXM13; chebi:16526), CO2, charge 0, SMILES O=C=O
- H(+) (MNXM1; mnx:PROTON), H, charge 1, SMILES [H+]
- homogentisate (MNXM345; chebi:16169), C8H7O4, charge -1, SMILES O=C([O-])CC1=CC(O)=CC=C1O
- phytyl diphosphate (MNXM741281; chebi:75434), C20H39O7P2, charge -3, SMILES C/C(=C\COP(=O)([O-])OP(=O)([O-])[O-])CCC[C@H](C)CCC[C@H](C)CCCC(C)C

The same reaction in each source database:
- KEGG: Phytyl diphosphate + Homogentisate <=> 2-Methyl-6-phytylquinol + Diphosphate + CO2
- MetaCyc: phytyl diphosphate + homogentisate + H+ => 2-methyl-6-phytyl-1,4-benzoquinol + CO2 + diphosphate
- Rhea: phytyl diphosphate + homogentisate + H(+) = 2-methyl-6-phytyl-1,4-benzene-1,4-diol + CO2 + diphosphate
- ModelSEED: Homogentisate + Phytyl diphosphate = CO2 + PPi + 2-Methyl-6-phytylquinol

Names: phytyl-diphosphate:homogentisate phytyltransferase (decarboxylating); R07500; RXN-2541.d; homogentisate phytyltransferase
EC numbers: 2.5.1.-; 2.5.1.115 (homogentisate phytyltransferase)
Source identifiers: KEGG R07500, MetaCyc RXN-2541, Rhea 37975, ModelSEED rxn07331, ModelSEED rxn23796
MetaNetX MNXR145202
